Nitroglycerin
organism not stated, Comparative Toxicogenomics Database, MeSH D005996

Interactions in context:
- ALDH2 protein affects the metabolism of Nitroglycerin (PMID 16051882)
- ALDH2 protein results in increased metabolism of Nitroglycerin (PMID 21523859)
- ALDH2 protein results in increased reduction of Nitroglycerin (PMID 21536753)

Effects on cell and tissue processes:
- Nitroglycerin results in decreased regulation of blood pressure, in Blood Vessels (PMID 17075217)
- Nitroglycerin results in increased response to oxidative stress, in Blood Vessels (PMID 16622039)
- Nitroglycerin inhibits the reaction [AVP protein results in increased vasoconstriction], in Radial Artery (PMID 18678507)
- [Verapamil co-treated with Nitroglycerin] inhibits the reaction [AGT protein alternative form results in increased vasoconstriction], in Radial Artery (PMID 14688690)
- AGT protein inhibits the reaction [Nitroglycerin results in increased vasodilation], in Blood Vessels (PMID 9024144)
- Nitroglycerin results in increased vasodilation, in Blood Vessels (PMID 11334556, 12546077)
- SOD1 protein inhibits the reaction [AGT protein inhibits the reaction [Nitroglycerin results in increased vasodilation]], in Blood Vessels (PMID 9024144)
